Reaction: PMF [side 1] + 3-(3-hydroxyphenyl)propanoate [side 1] = PMF [side 2] + 3-(3-hydroxyphenyl)propanoate [side 2]
Mass and charge balanced. Transport between compartments.
Compounds:
- PMF (MNXM01; mnx:PMF), H, charge 1, SMILES [H+]
- 3-(3-hydroxyphenyl)propanoate (MNXM1634; chebi:57277), C9H9O3, charge -1, SMILES O=C([O-])CCC1=CC(O)=CC=C1

The same reaction in each source database:
- BiGG: 3-(3-hydroxy-phenyl)propionate [cytosol] + H+ [cytosol] = 3-(3-hydroxy-phenyl)propionate [extracellular] + H+ [extracellular]
- BiGG: 3-(3-hydroxy-phenyl)propionate [cytosol] + H+ [cytosol] = 3-(3-hydroxy-phenyl)propionate [periplasm] + H+ [periplasm]
- MetaCyc: H+ [outside] + 3-(3-hydroxyphenyl)propanoate [outside] <=> H+ [inside] + 3-(3-hydroxyphenyl)propanoate [inside]
- Rhea: 3-(3-hydroxyphenyl)propanoate(in) + H(+)(in) = 3-(3-hydroxyphenyl)propanoate(out) + H(+)(out)
- ModelSEED: H+ [outside] + Dihydro-3-coumaric acid [outside] = H+ [inside] + Dihydro-3-coumaric acid [inside]
- VMH: h [extracellular] + 3-(3-hydroxy-phenyl)propionate [extracellular] => h [cytosol] + 3-(3-hydroxy-phenyl)propionate [cytosol]
- VMH: h [periplasm] + 3-(3-hydroxy-phenyl)propionate [periplasm] => h [cytosol] + 3-(3-hydroxy-phenyl)propionate [cytosol]

Names: 3-(3-hydroxyphenyl)propionate transport via proton symport, reversible; 3-(3-hydroxyphenyl)propionate transport via proton symport, reversible (periplasm); 3-(3-hydroxyphenyl)propanoate:proton symport; TRANS-RXN-61.cp; HPPPNt2r

Source identifiers: BiGG HPPPNt2r, BiGG HPPPNt2rpp, MetaCyc TRANS-RXN-61, Rhea 28907, ModelSEED rxn08725, ModelSEED rxn10134, VMH HPPPNte, VMH HPPPNtepp
MetaNetX MNXR100696
